Type: complex
Organism: Homo sapiens

Curated causal relations that act on it:
- HDAC3 (Histone deacetylase 3) up-regulates [this complex] by binding.
  Evidence (PMID 23213415; Homo sapiens): Furthermore, smad7 caused hdac-1 bind to e2f-1 to form a ternary complex on chromosomal dna containing an e2f-binding motif and leading to repression in the activity of the e2f target genes.
- E2F1 (Transcription factor E2F1) is a component of [this complex].
  Evidence (PMID 23213415; Homo sapiens): Furthermore, smad7 caused hdac-1 bind to e2f-1 to form a ternary complex on chromosomal dna containing an e2f-binding motif and leading to repression in the activity of the e2f target genes
- HDAC1 (Histone deacetylase 1) is a component of [this complex].
  Evidence (PMID 23213415; Homo sapiens): Furthermore, smad7 caused hdac-1 bind to e2f-1 to form a ternary complex on chromosomal dna containing an e2f-binding motif and leading to repression in the activity of the e2f target genes
- SMAD7 (SMAD family member 7) is a component of [this complex].
  Evidence (PMID 23213415; Homo sapiens): Furthermore, smad7 caused hdac-1 bind to e2f-1 to form a ternary complex on chromosomal dna containing an e2f-binding motif and leading to repression in the activity of the e2f target genes

Regulated entity: SMAD7/HDAC1/E2F-1
Identifier: SIGNOR-C12
Members: SMAD7, E2F1, HDAC1